Organism: Vibrio furnissii

Sub-pathway: D-fructose 6-phosphate from N-acetylneuraminate
Step 4 of 5: N-acetylglucosamine-6-phosphate deacetylase, gene manD, UniProt P96166, EC 3.5.1.25
  N-acetyl-D-glucosamine 6-phosphate + H2O = D-glucosamine 6-phosphate + acetate [RHEA:22936]
  Cofactors: a divalent metal cation

Pathway: N-acetylneuraminate degradation (amino-sugar metabolism) in Vibrio furnissii.
